Receptor: arr
Organism: Drosophila melanogaster

Ligands in cell-cell communication lists:
Wnt10: listed by FlyPhoneDB, FlyPhoneDB2; WNT signaling pathway; high rank; annotation
Wnt2 (Protein Wnt-2): listed by FlyPhoneDB, FlyPhoneDB2; WNT signaling pathway; high rank; annotation
Wnt4 (Protein Wnt-4): listed by FlyPhoneDB, FlyPhoneDB2; WNT signaling pathway; high rank; annotation
Wnt5 (Protein Wnt-5): listed by FlyPhoneDB, FlyPhoneDB2; WNT signaling pathway; high rank; annotation
Wnt6: listed by FlyPhoneDB, FlyPhoneDB2; WNT signaling pathway; high rank; annotation
wg (Protein wingless): listed by FlyPhoneDB, FlyPhoneDB2; WNT signaling pathway; high rank; annotation
CG12730: listed by FlyPhoneDB2; other; moderate rank; prediction